stu-17 (WB:WBGene00006302)
Organism: Caenorhabditis elegans
Type: Gene Ontology causal activity model

Annotated activities:
- WBGene00006302 acts causally upstream of or within embryo development ending in birth or egg hatching [PMID 9649522]
- WBGene00006302 acts causally upstream of or within vulval development [PMID 9649522]
- WBGene00006302 acts causally upstream of or within mitotic cell cycle [PMID 9649522]